Porphyrin-containing compound metabolism in Dinoroseobacter shibae (strain DSM 16493 / NCIMB 14021 / DFL 12)

Class: Porphyrin-containing compound metabolism

Member: Pre-heme d1 synthase, gene nirJ (Dshi_3173), UniProt A8LLZ7
  Cofactors: [4Fe-4S] cluster
  Function: Involved in heme d1 biosynthesis (PubMed:29076625). Radical SAM enzyme that catalyzes the removal of two propionate side chains from the intermediate 12,18-didecarboxysiroheme (DDSH) and may introduce the keto functions on rings A and B, yielding the heme d1 precursor dihydro-heme d1 (PubMed:29076625).
  Evidence for the pathway: experimental (PMID:29076625)
